A biochemical reaction

## Equation
Glutathione <=> Cys-Gly + 5-Oxoproline

## Compounds
  Glutathione (C00051, C10H17N3O6S)
  Cys-Gly (C01419, C5H10N2O3S)
  5-Oxoproline (C01879, C5H7NO3)

## Substrate-product pairs
  Glutathione / Cys-Gly (RC00064)
  Glutathione / 5-Oxoproline (RC00777)

## Pathways
  Glutathione metabolism (map00480)
  Metabolic pathways (map01100)

Name of this reaction: glutathione gamma-glutamyl cyclotransferase (5-oxoproline-forming)
KEGG reaction R11861

## Enzymes
  glutathione-specific gamma-glutamylcyclotransferase (EC 4.3.2.7)

## Orthologs
  glutathione-specific gamma-glutamylcyclotransferase (CHAC, chaC, K07232): human CHAC2, CHAC1; budding yeast GCG1; E. coli chaC

## Cross-references
  RHEA: 47727
